Reaction: UTP = diphosphate + C00075_biomass
Not balanced or not checked.

The same reaction in each source database:
- ModelSEED: UTP = PPi + C00075_biomass

Names: Bc38

Source identifiers: ModelSEED rxn31639
MetaNetX MNXR179954
